Sphingosine kinase 1 (gene SPHK1, UniProt Q96GK1, HMDBP09386, locus 17q25.2); also called SubName: Sphingosine kinase 1, isoform CRA_c

Organism: Homo sapiens
Type: enzyme
EC: 2.7.1.91, 2.3.1.-
General function: Involved in diacylglycerol kinase activity
Domains: DAGK_cat (PF00781)

Reactions
reaction R02976 (experimental data)
reaction R01926 (experimental data)

Associated metabolites
Sphingosine; Sphinganine; Sphingosine 1-phosphate; Adenosine triphosphate; ADP; Sphinganine 1-phosphate

Gene Ontology
Function: catalytic activity; diacylglycerol kinase activity; transferase activity; transferase activity, transferring phosphorus-containing groups; kinase activity
Process: activation of protein kinase c activity by g-protein coupled receptor protein signaling pathway; g-protein coupled receptor protein signaling pathway; cell surface receptor linked signaling pathway; signaling pathway; signaling

References
PMID 15489334, PMID 11181995